Oxidative phosphorylation (PW000919, pae00190)

Organism: Pseudomonas aeruginosa PAO1
Source: PAMDB

Proteins:
ATP synthase epsilon chain (atpC, PA5553); ATP synthase gamma chain (atpG, PA5555); ATP synthase subunit a (atpB, PA5560); ATP synthase subunit alpha (atpA, PA5556); ATP synthase subunit b (atpF, PA5558); ATP synthase subunit beta (atpD, PA5554); ATP synthase subunit c (atpE, PA5559); ATP synthase subunit delta (atpH, PA5557); Cytochrome o ubiquinol oxidase protein cyoD (cyoD, PA1320); Cytochrome o ubiquinol oxidase subunit 3 (cyoC, PA1319); Flagellum-specific ATP synthase (fliI, PA1104); Inorganic pyrophosphatase (ppa, PA4031); NADH dehydrogenase (ndh, PA4538); NADH-quinone oxidoreductase subunit A (nuoA, PA2637); NADH-quinone oxidoreductase subunit B (nuoB, PA2638); NADH-quinone oxidoreductase subunit C/D (nuoC, PA2639); NADH-quinone oxidoreductase subunit E (nuoE, PA2640); NADH-quinone oxidoreductase subunit F (nuoF, PA2641); NADH-quinone oxidoreductase subunit G (nuoG, PA2642); NADH-quinone oxidoreductase subunit H (nuoH, PA2643); NADH-quinone oxidoreductase subunit I (nuoI, PA2644); NADH-quinone oxidoreductase subunit J (nuoJ, PA2645); NADH-quinone oxidoreductase subunit K (nuoK, PA2646); NADH-quinone oxidoreductase subunit L (nuoL, PA2647); NADH-quinone oxidoreductase subunit M (nuoM, PA2648); NADH-quinone oxidoreductase subunit N (nuoN, PA2649); Polyphosphate kinase (ppk, PA5242); Protoheme IX farnesyltransferase (cyoE, PA1321); Succinate dehydrogenase cytochrome b556 subunit (sdhC, PA1581); Succinate dehydrogenase flavoprotein subunit (sdhA, PA1583); Succinate dehydrogenase hydrophobic membrane anchor subunit (sdhD, PA1582); Succinate dehydrogenase iron-sulfur subunit (sdhB, PA1584); Ubiquinol oxidase subunit 1 (cyoB, PA1318); Ubiquinol oxidase subunit 2 (cyoA, PA1317)

Metabolites:
ADP; Adenosine triphosphate; Copper; FAD; Flavin Mononucleotide; Fumaric acid; Heme D; Heme O; Hydrogen ion; Hydroquinone; NAD; NADH; Oxygen; Phosphate; Pyrophosphate; Quinone; Succinic acid; Triphosphate; Ubiquinol-1; Ubiquinol-8; Ubiquinone-1; Water; ferroheme b